Organism: Homo sapiens

Regulation collected from pathway and interaction resources:
- ACVR1B (Activin receptor type-1B) acts on [this gene product] [HPRD, PhosphoPoint, SPIKE; PMID 11279102, 16189514]
- EGFR (Epidermal growth factor receptor) acts on [this gene product] [DIP, HPRD, Lit-BM-17, PhosphoPoint; PMID 8638121, 9819414]
- PDGFRB (Platelet-derived growth factor receptor beta) acts on [this gene product] [HPRD, PhosphoPoint, SPIKE; PMID 9819414, 16189514]
- ACVR2B (Activin receptor type-2B) acts on [this gene product] [HPRD, PhosphoPoint; PMID 11279102]
- INSR (Insulin receptor) acts on [this gene product] [HPRD, PhosphoPoint; PMID 9819414]
- AR (Androgen receptor) regulates transcription of [this gene product] [HTRIdb; PMID 20610535]
- MYC (Myc proto-oncogene protein) induces transcription of [this gene product] [HTRI, HTRIdb, DoRothEA confidence D; PMID 12695333]
- hsa-miR-95-3p targets the mRNA of [this gene product] [miRTarBase; PMID 21427358]
- Binding partners, no direction known: HAT1 [Cui2007, Wang]; HGS [BioGRID, HPRD, SPIKE; PMID 11110793, 19874558, 16713569]; KAT7 [Cui2007, Wang]; PLIN3 [HuRI, IntAct; PMID 32296183]; REEP6 [HuRI, IntAct; PMID 21988832, 25416956]; [this gene product] [HINT, HPRD, Lit-BM-17; PMID 11102511, 11309204, 23085988]; SNX2 [HINT, HPRD, IntAct; PMID 11102511, 33961781, 35271311, 9819414]; SNX32 [HINT, HuRI, IntAct; PMID 33961781, 21516116, 25416956, 32296183]; SNX5 [HINT, IntAct; PMID 23085988, 33961781, 35271311, 37322239]; SNX6 [Cui2007, HINT, HPRD, HuRI, IntAct, Lit-BM-17, NetPath, SPIKE, Wang; PMID 17148574, 23524952, 33961781, 35271311, 11279102, 21988832, 32296183, 16713569]; VPS35 [HPRD, SPIKE; PMID 11102511, 16189514]

Intercellular roles and location: intracellular, transmembrane
NetPath pathways: Transforming growth factor beta (TGF-beta) receptor

Target: SNX1
Identifier: Q13596
Protein name: Sorting nexin-1